MNXR170403: polymannosyl GlcNAc-diphospho-ditrans,octacis-undecaprenol 2,3-alpha-mannosylpolymerase

Reaction: [alpha-D-Man-(1->3)-alpha-D-Man-(1->3)-alpha-D-Man-(1->2)-alpha-D-Man-(1->2)](n+1)-alpha-D-Man-(1->3)-alpha-D-Man-(1->3)-alpha-D-Man-(1->3)-alpha-D-GlcNAc-di-trans,octa-cis-undecaprenyl diphosphate (MNXM1088874) + 2 GDP (MNXM1103285) = alpha-D-Man-(1->2)-alpha-D-Man-(1->2)-[alpha-D-Man-(1->3)-alpha-D-Man-(1->3)-alpha-D-Man-(1->2)-alpha-D-Man-(1->2)](n)-alpha-D-Man-(1->3)-alpha-D-Man-(1->3)-alpha-D-Man-(1->3)-alpha-D-GlcNAc-di-trans,octa-cis-undecaprenyl diphosphate (MNXM1088970) + 2 GDP-alpha-D-mannose (MNXM1104188)
Not balanced or not checked.
EC numbers: 2.4.1.371 (polymannosyl GlcNAc-diphospho-ditrans,octacis-undecaprenol 2,3-alpha-mannosylpolymerase)

The same reaction in each source database:
- Rhea 54980: alpha-D-Man-(1->2)-alpha-D-Man-(1->2)-[alpha-D-Man-(1->3)-alpha-D-Man-(1->3)-alpha-D-Man-(1->2)-alpha-D-Man-(1->2)](n)-alpha-D-Man-(1->3)-alpha-D-Man-(1->3)-alpha-D-Man-(1->3)-alpha-D-GlcNAc-di-trans,octa-cis-undecaprenyl diphosphate + 2 GDP-alpha-D-mannose = [alpha-D-Man-(1->3)-alpha-D-Man-(1->3)-alpha-D-Man-(1->2)-alpha-D-Man-(1->2)](n+1)-alpha-D-Man-(1->3)-alpha-D-Man-(1->3)-alpha-D-Man-(1->3)-alpha-D-GlcNAc-di-trans,octa-cis-undecaprenyl diphosphate + 2 GDP + 2 H(+)
